Relations of Homo sapiens POTEA in Comparative Toxicogenomics Database, through Pathway Commons

POTEA is affected by benzo[a]pyrene [PMID 27901495]; valproic acid [PMID 29154799].